iCW773R: Histidine metabolism
Organism: Corynebacterium glutamicum ATCC 13032
10 reactions and 12 genes.
The model file names no subsystems; reactions are grouped by the subsystem or pathway that their identifiers have in BiGG, VMH, KEGG or MetaCyc, so a group may be only a fragment of its pathway.

- ATP + alpha-D-Ribose 5-phosphate <=> AMP + H+ + 5-Phospho-alpha-D-ribose 1-diphosphate in the cytosol. phosphoribosylpyrophosphate synthetase (EC 2.7.6.1), encoded by CGL_RS04725 [Cgl0942].
- ATP + 5-Phospho-alpha-D-ribose 1-diphosphate => Diphosphate + 1-(5-Phosphoribosyl)-ATP in the cytosol. ATP phosphoribosyltransferase (EC 2.4.2.17), encoded by hisG [Cgl1504].
- H2O + 1-(5-Phosphoribosyl)-ATP => H+ + Diphosphate + 1-(5-Phosphoribosyl)-AMP in the cytosol. phosphoribosyl-ATP pyrophosphatase (EC 3.6.1.31), encoded by Cgl1505.
- H2O + 1-(5-Phosphoribosyl)-AMP => 1-(5-Phosphoribosyl)-5-[(5-phosphoribosylamino)methylideneamino]imidazole-4-carboxamide in the cytosol. phosphoribosyl-AMP cyclohydrolase (EC 3.5.4.19), encoded by hisI [Cgl2093].
- 1-(5-Phosphoribosyl)-5-[(5-phosphoribosylamino)methylideneamino]imidazole-4-carboxamide <=> 5-[(5-phospho-1-deoxyribulos-1-ylamino)methylideneamino]-1-(5-phosphoribosyl)imidazole-4-carboxamide in the cytosol. 1-(5-phosphoribosyl)-5-[(5-phosphoribosylamino)methylideneamino)imidazole-4-carboxamide isomerase (EC 5.3.1.16), encoded by priA [Cgl2096].
- L-Glutamine + 5-[(5-phospho-1-deoxyribulos-1-ylamino)methylideneamino]-1-(5-phosphoribosyl)imidazole-4-carboxamide => 5-Amino-1-(5-Phospho-D-ribosyl)imidazole-4-carboxamide + D-erythro-1-(Imidazol-4-yl)glycerol 3-phosphate + L-Glutamate + H+ in the cytosol. Imidazole-glycerol-3-phosphate synthase (EC 2.4.2.-), encoded by hisF [Cgl2094] and hisH [Cgl2097].
- D-erythro-1-(Imidazol-4-yl)glycerol 3-phosphate => H2O + 3-(Imidazol-4-yl)-2-oxopropyl phosphate in the cytosol. imidazoleglycerol-phosphate dehydratase (EC 4.2.1.19), encoded by hisB [Cgl2100].
- L-Glutamate + 3-(Imidazol-4-yl)-2-oxopropyl phosphate => 2-Oxoglutarate + L-Histidinol phosphate in the cytosol. histidinol-phosphate transaminase (EC 2.6.1.9), encoded by hisC [Cgl0218] or CGL_RS10425 [Cgl2101].
- H2O + L-Histidinol phosphate => L-Histidinol + Phosphate in the cytosol. histidinol-phosphatase (EC 3.1.3.15), encoded by hisN [Cgl0799].
- H2O + L-Histidinol + 2 NAD+ => 3 H+ + L-Histidine + 2 NADH in the cytosol. histidinol dehydrogenase (EC 1.1.1.23), encoded by hisD [Cgl2102].